Regulon: glmS regulon
Organism: Anoxybacillus flavithermus WK1
Source: RegPrecise 3
Regulator type: RNA regulatory element
Size: 1 genes in 1 operons
Method: comparative genomics reconstruction; positions are relative to the first gene's start codon
Biological process: Amino sugar metabolism
Effector: Glucosamine-6-phosphate
Regulator family: RF00234
Regulog: glmS - Bacillales

Regulated operons:
- glmS. Element: GTTTCACAAAAGCGC... at -233 (score 139.2). Genes: glmS (Aflv_0152): Glucosamine--fructose-6-phosphate aminotransferase [isomerizing] (EC 2.6.1.16).
